B3GALNT2 deficiency
KEGG variant 148789v1, Homo sapiens
Type: Loss of function
Gene: B3GALNT2  beta-1,3-N-acetylgalactosaminyltransferase 2

Variations
  mutations; OmimVar: 610194

Networks
  O-Glycan biosynthesis (nt06013)

Diseases
  Muscular dystrophy-dystroglycanopathy type A (H00120)

References
  Stevens E et al. Mutations in B3GALNT2 cause congenital muscular dystrophy and hypoglycosylation of alpha-dystroglycan. Am J Hum Genet 92:354-65 (2013) doi:10.1016/j.ajhg.2013.01.016
